Pathway figure: Multifaceted Control of DNA Repair Pathways by the Hypoxic Tumor Microenvironment
Paper: Multifaceted Control of DNA Repair Pathways by the Hypoxic Tumor Microenvironment. Susan E. Scanlon, et al. DNA Repair (Amst). ;32:180-189. PMC4522377, Figure 1
Text mining of the figure suggests these Homo sapiens genes: ATR, ATM, H2AX, MDC1, RAD17, FANCD2, FANCI, TLK1, BRCA1

Caption: ATR, activated by replication stress, and ATM, activated by the combination of replication stress and chromatin alterations, signal to downstream transducer and effector proteins. This signaling cascade leads to replication fork stabilization, chromatin relaxation, regulation of DNA repair pathway choice, cell cycle arrest, and potentially apoptosis. Several DNA damage response factors also contribute to stabilization and activation of HIF-1α.
